MNXR137123: Oxalate transport via proton symport

Reaction: 2 PMF (MNXM01) [side 1] + oxalate (MNXM291) [side 1] = 2 PMF (MNXM01) [side 2] + oxalate (MNXM291) [side 2]
Mass and charge balanced. Transport between compartments.

The same reaction in each source database:
- ModelSEED rxn12615 (Oxalate transport via proton symport): 2 H+ [outside] + Oxalate [outside] = 2 H+ [inside] + Oxalate [inside]
